# ADAM23
Organism: Homo sapiens
Protein name: Disintegrin and metalloproteinase domain-containing protein 23

Ligands in cell-cell communication lists:
LGI1 (Leucine-rich glioma-inactivated protein 1): listed by ConnectomeDB2025, LIANA consensus, NicheNet v2, connectomeDB2020; secreted ligand; inferred from the human pair; PMID 18974846
LGI2 (Leucine-rich repeat LGI family member 2): listed by ConnectomeDB2025, LIANA consensus, NicheNet v2, connectomeDB2020; secreted ligand; inferred from the human pair; PMID 21829378
LGI3 (Leucine-rich repeat LGI family member 3): listed by ConnectomeDB2025, LIANA consensus, NicheNet v2, connectomeDB2020; secreted ligand; inferred from the human pair; PMID 22405860, 20220021, 38194969
LGI4 (Leucine-rich repeat LGI family member 4): listed by ConnectomeDB2025, LIANA consensus, NicheNet v2, connectomeDB2020; secreted ligand; inferred from the human pair; PMID 20220021, 18974846
ITGA5 (Integrin alpha-5): listed by Cellinker (via LIANA); most lists have ligand and receptor the other way round
ITGB3 (Integrin beta-3): listed by Cellinker (via LIANA); most lists have ligand and receptor the other way round